Left side:
- malonate [malonate(2−)] (inside): CHEBI:15792; formula C3H2O4, charge -2; SMILES O=C([O-])CC(=O)[O-]
Right side:
- malonate [malonate(2−)] (outside): CHEBI:15792; formula C3H2O4, charge -2; SMILES O=C([O-])CC(=O)[O-]
Reaction SMILES (left to right): O=C([O-])CC(=O)[O-]>>O=C([O-])CC(=O)[O-]
Status: approved, transport across a membrane, chemically balanced.

These participants make up RHEA:33115: malonate(in) = malonate(out)
